Reaction: H2O + S-Glutathionyl benzoate <-> Benzoate + Reduced glutathione (SABIO-RK)

Homo sapiens: glutathione transferase (EC 2.5.1.18), GSTA1 (P08263). Source: Incorporation of a single His residue by rational design enables thiol-ester hydrolysis by human glutathione transferase A1-1 (PMID 15333749).
  - S-Glutathionyl benzoate + H2O => Reduced glutathione + Benzoate
  values for mutant A216H, pH 7.0, 25.0 °C: Km(S-Glutathionyl benzoate) 5e-06 M, kcat(S-Glutathionyl benzoate) 1.3e-05 s^-1, kcat/Km(S-Glutathionyl benzoate) 2.6 M^-1 s^-1